Phosphatidylglycerophosphatase B (pgpB, b1278, UniProt P0A924) (part 1 of 3)

Organism: Escherichia coli K-12 MG1655
EC: 3.1.3.27, 3.6.1.75, 3.1.3.4, 3.6.1.27
Location: Cell inner membrane; Multi-pass membrane protein. Cell outer membrane; Multi-pass membrane protein
General function: Involved in catalytic activity
Specific function: Hydrolyzes phosphatidylglycerophosphate, phosphatidic acid, and lysophosphatidic acid; the pattern of activities varies according to subcellular location

Reactions:
Phosphatidylglycerophosphate + Water <=> Phosphatidylglycerol + Phosphate + PG(16:0/16:0)
PGP(18:1(11Z)/16:0) + Water => PG(18:1(11Z)/16:0) + Phosphate
PGP(18:0/18:0) + Water => Phosphate + PG(18:0/18:0)
2 PGP(19:iso/14:0(3-OH)) + Water => 2 PG(19:iso/14:0(3-OH)) + Phosphate

Pathways:
phospholipid biosynthesis CL(15:0cyclo/15:0cyclo/15:0cyclo/18:1(9Z)) (PW001064); phospholipid biosynthesis CL(15:0cyclo/15:0cyclo/15:0cyclo/19:0cycv8c) (PW001065); phospholipid biosynthesis CL(15:0cyclo/15:0cyclo/18:1(9Z)/15:0cyclo) (PW001082); phospholipid biosynthesis (CL(10:0(3-OH)/10:0/10:0(3-OH)/10:0)) (PW001899); phospholipid biosynthesis (CL(10:0(3-OH)/12:0(3-OH)/10:0(3-OH)/12:0(3-OH))) (PW001900); phospholipid biosynthesis (CL(10:0(3-OH)/12:0/10:0(3-OH)/12:0)) (PW001901); phospholipid biosynthesis (CL(10:0(3-OH)/15:0cyclo/10:0(3-OH)/15:0cyclo)) (PW001902); phospholipid biosynthesis (CL(10:0(3-OH)/16:0/10:0(3-OH)/16:0)) (PW001904); phospholipid biosynthesis (CL(10:0(3-OH)/16:1(9Z)/10:0(3-OH)/16:1(9Z))) (PW001903); phospholipid biosynthesis (CL(10:0(3-OH)/17:0cycw7c/10:0(3-OH)/17:0cycw7c)) (PW001906); phospholipid biosynthesis (CL(10:0(3-OH)/17:0cycw7c/14:0/14:0)) (PW001907); phospholipid biosynthesis (CL(10:0(3-OH)/19:0cycv8c/10:0(3-OH)/19:0cycv8c)) (PW001908); phospholipid biosynthesis (CL(10:0(3-OH)/19:iso/10:0(3-OH)/19:iso)) (PW001909); phospholipid biosynthesis (CL(10:0/10:0(3-OH)/10:0/10:0(3-OH))) (PW001910); phospholipid biosynthesis (CL(10:0/12:0(3-OH)/10:0/12:0(3-OH))) (PW001911); phospholipid biosynthesis (CL(10:0/17:0cycw7c/14:0/14:0)) (PW001912); phospholipid biosynthesis (CL(12:0(3-OH)/10:0(3-OH)/12:0(3-OH)/10:0(3-OH))) (PW001913); phospholipid biosynthesis (CL(12:0(3-OH)/10:0/12:0(3-OH)/10:0)) (PW001914); phospholipid biosynthesis (CL(12:0(3-OH)/12:0(3-OH)/12:0/12:0)) (PW001915); phospholipid biosynthesis (CL(12:0(3-OH)/14:0(3-OH)/12:0(3-OH)/14:0(3-OH))) (PW001918); phospholipid biosynthesis (CL(12:0(3-OH)/14:0/12:0(3-OH)/14:0)) (PW001919); phospholipid biosynthesis (CL(12:0(3-OH)/15:0/12:0(3-OH)/15:0)) (PW001920); phospholipid biosynthesis (CL(12:0(3-OH)/15:0cyclo/12:0(3-OH)/15:0cyclo)) (PW001921); phospholipid biosynthesis (CL(12:0(3-OH)/17:0cycw7c/12:0(3-OH)/17:0cycw7c)) (PW001922); phospholipid biosynthesis (CL(12:0(3-OH)/18:1(9Z)/12:0(3-OH)/18:1(9Z))) (PW001924); phospholipid biosynthesis (CL(12:0(3-OH)/19:0cycv8c/12:0(3-OH)/19:0cycv8c)) (PW001925); phospholipid biosynthesis (CL(12:0(3-OH)/19:iso/12:0(3-OH)/19:iso)) (PW001926); phospholipid biosynthesis (CL(12:0/10:0(3-OH)/12:0/10:0(3-OH))) (PW001928); phospholipid biosynthesis (CL(12:0/12:0/12:0/12:0)) (PW001930); phospholipid biosynthesis (CL(12:0/14:0(3-OH)/12:0/14:0(3-OH))) (PW001931); phospholipid biosynthesis (CL(12:0/19:iso/12:0/19:iso)) (PW001933); phospholipid biosynthesis (CL(14:0(3-OH)/12:0(3-OH)/14:0(3-OH)/12:0(3-OH))) (PW001934); phospholipid biosynthesis (CL(14:0(3-OH)/12:0/14:0(3-OH)/12:0)) (PW001935); phospholipid biosynthesis (CL(14:0(3-OH)/16:1(9Z)/14:0(3-OH)/16:1(9Z))) (PW001939); phospholipid biosynthesis (CL(14:0(3-OH)/17:0cycw7c/14:0(3-OH)/17:0cycw7c)) (PW001941); phospholipid biosynthesis (CL(14:0/12:0(3-OH)/14:0/12:0(3-OH))) (PW001943); phospholipid biosynthesis (CL(14:0/15:0cyclo/17:0cycw7c/14:0) (PW001030); phospholipid biosynthesis (CL(15:0/10:0(3-OH)/15:0/10:0(3-OH))) (PW001945); phospholipid biosynthesis (CL(15:0/12:0(3-OH)/15:0/12:0(3-OH))) (PW001946); phospholipid biosynthesis (CL(15:0cyclo/10:0(3-OH)/15:0cyclo/10:0(3-OH))) (PW001948); phospholipid biosynthesis (CL(15:0cyclo/15:0cyclo/18:1(9Z)/16:0)) 1442599180 (PW002016); phospholipid biosynthesis (CL(15:0cyclo/15:0cyclo/19:0cycv8c/19:0cycv8c)) (PW001789); phospholipid biosynthesis (CL(15:0cyclo/16:0/19:0cycv8c/15:0cyclo)) (PW001114); phospholipid biosynthesis (CL(16:0/10:0(3-OH)/16:0/10:0(3-OH))) (PW001949); phospholipid biosynthesis (CL(16:0/12:0/12:0/12:0)) 2 (PW001952); phospholipid biosynthesis (CL(16:0/14:0(3-OH)/16:0/14:0(3-OH))) (PW001951); phospholipid biosynthesis (CL(16:0/16:0/16:0/16:0)) (PW002010); phospholipid biosynthesis (CL(16:1(9Z)/10:0/14:0/14:0)) (PW001954); phospholipid biosynthesis (CL(16:1(9Z)/12:0/12:0/12:0)) (PW001955); phospholipid biosynthesis (CL(16:1(9Z)/14:0(3-OH)/16:1(9Z)/14:0(3-OH))) (PW001958); phospholipid biosynthesis (CL(16:1(9Z)/17:0cycw7c/14:0/17:0cycw7c)) (PW001959); phospholipid biosynthesis (CL(16:1(9Z)/18:1(9Z)/16:1(9Z)/14:0)) (PW001759); phospholipid biosynthesis (CL(16:1(9Z)/19:0/16:0/16:0)) (PW001961); phospholipid biosynthesis (CL(16:1(9Z)/19:0/16:1(9Z)/19:0)) (PW001962); phospholipid biosynthesis (CL(16:1(9Z)/19:0cycv8c/16:1(9Z)/19:0cycv8c)) (PW002017); phospholipid biosynthesis (CL(17:0/16:1(9Z)/14:0/14:0)) (PW001963); phospholipid biosynthesis (CL(17:0/16:1(9Z)/16:0/16:0)) (PW001964); phospholipid biosynthesis (CL(17:0cycw7c/10:0(3-OH)/14:0/14:0)) (PW001966); phospholipid biosynthesis (CL(17:0cycw7c/10:0(3-OH)/17:0cycw7c/10:0(3-OH))) (PW001967); phospholipid biosynthesis (CL(17:0cycw7c/10:0/14:0/14:0)) (PW001968); phospholipid biosynthesis (CL(17:0cycw7c/12:0(3-OH)/12:0/12:0)) (PW001969); phospholipid biosynthesis (CL(17:0cycw7c/12:0(3-OH)/17:0cycw7c/12:0(3-OH))) (PW001970); phospholipid biosynthesis (CL(17:0cycw7c/16:1(9Z)/16:1(9Z)/14:0)) (PW001694); phospholipid biosynthesis (CL(17:0cycw7c/16:1(9Z)/17:0cycw7c/16:1(9Z))) (PW001696); phospholipid biosynthesis (CL(17:0cycw7c/16:1(9Z)/17:0cycw7c/17:0cycw7c)) (PW001697); phospholipid biosynthesis (CL(17:0cycw7c/16:1(9Z)/17:0cycw7c/18:1(9Z))) (PW001698); phospholipid biosynthesis (CL(17:0cycw7c/16:1(9Z)/18:1(9Z)/17:0cycw7c)) (PW001700); phospholipid biosynthesis (CL(17:0cycw7c/17:0cycw7c/14:0/15:0cyclo)) (PW001702); phospholipid biosynthesis (CL(17:0cycw7c/17:0cycw7c/14:0/17:0cycw7c)) (PW001705); phospholipid biosynthesis (CL(17:0cycw7c/17:0cycw7c/14:0/19:0cycv8c)) (PW001707); phospholipid biosynthesis (CL(17:0cycw7c/18:1(9Z)/14:0/18:1(9Z))) (PW001712); phospholipid biosynthesis (CL(17:0cycw7c/18:1(9Z)/17:0cycw7c/17:0cycw7c)) (PW001465); phospholipid biosynthesis (CL(17:0cycw7c/18:1(9Z)/17:0cycw7c/18:1(9Z))) (PW001466); phospholipid biosynthesis (CL(17:0cycw7c/18:1(9Z)/18:1(9Z)/14:0)) (PW001473); phospholipid biosynthesis (CL(17:0cycw7c/19:0cycv8c/14:0/14:0)) (PW001475); phospholipid biosynthesis (CL(17:0cycw7c/19:0cycv8c/14:0/17:0cycw7c)) (PW001476); phospholipid biosynthesis (CL(17:0cycw7c/19:0cycv8c/19:0cycv8c/14:0)) (PW001485); phospholipid biosynthesis (CL(17:0cycw7c/19:iso/17:0cycw7c/19:iso)) (PW001973); phospholipid biosynthesis (CL(18:0/10:0/10:0/10:0)) (PW001974); phospholipid biosynthesis (CL(18:0/12:0/12:0/12:0)) (PW001975); phospholipid biosynthesis (CL(18:1(11Z)/10:0/10:0/10:0)) (PW001976); phospholipid biosynthesis (CL(18:1(11Z)/19:0/14:0/14:0)) (PW001979); phospholipid biosynthesis (CL(18:1(11Z)/19:0/18:1(11Z)/19:0)) (PW001980); phospholipid biosynthesis (CL(18:1(11Z)/19:0/19:0/19:0)) (PW001981); phospholipid biosynthesis (CL(18:1(9Z)/12:0(3-OH)/18:1(9Z)/12:0(3-OH))) (PW001982); phospholipid biosynthesis (CL(18:1(9Z)/14:0/14:0/14:0)) (PW001493); phospholipid biosynthesis (CL(18:1(9Z)/14:0/14:0/18:1(9Z))) (PW001494); phospholipid biosynthesis (CL(18:1(9Z)/14:0/17:0cycw7c/14:0)) (PW001498); phospholipid biosynthesis (CL(18:1(9Z)/14:0/18:1(9Z)/14:0)) (PW001500); phospholipid biosynthesis (CL(18:1(9Z)/14:0/19:0cycv8c/14:0)) (PW001502); phospholipid biosynthesis (CL(18:1(9Z)/15:0cyclo/14:0/15:0cyclo) 5) (PW001717); phospholipid biosynthesis (CL(18:1(9Z)/15:0cyclo/14:0/18:1(9Z))) (PW001514); phospholipid biosynthesis (CL(18:1(9Z)/15:0cyclo/16:0/18:1(9Z))) (PW001518); phospholipid biosynthesis (CL(18:1(9Z)/15:0cyclo/16:1(9Z)/18:1(9Z))) (PW001519); phospholipid biosynthesis (CL(18:1(9Z)/15:0cyclo/17:0cycw7c/15:0cyclo)) (PW001527); phospholipid biosynthesis (CL(18:1(9Z)/15:0cyclo/18:1(9Z)/15:0cyclo)) (PW001531); phospholipid biosynthesis (CL(18:1(9Z)/15:0cyclo/18:1(9Z)/16:0)) (PW001532); phospholipid biosynthesis (CL(18:1(9Z)/15:0cyclo/18:1(9Z)/16:1(9Z))) (PW001533); phospholipid biosynthesis (CL(18:1(9Z)/15:0cyclo/18:1(9Z)/18:1(9Z))) (PW001540); phospholipid biosynthesis (CL(18:1(9Z)/15:0cyclo/19:0cycv8c/19:0cycv8c)) (PW001579); phospholipid biosynthesis (CL(18:1(9Z)/16:0/14:0/14:0)) (PW001580); phospholipid biosynthesis (CL(18:1(9Z)/16:0/14:0/16:0)) (PW001581); phospholipid biosynthesis (CL(18:1(9Z)/16:0/14:0/18:1(9Z))) (PW001582); phospholipid biosynthesis (CL(18:1(9Z)/16:0/16:0/17:0cycw7c)) (PW002012); phospholipid biosynthesis (CL(18:1(9Z)/16:0/16:0/19:0cycv8c) 2) (PW001783); phospholipid biosynthesis (CL(18:1(9Z)/16:0/16:0/19:0cycv8c)) (PW001583); phospholipid biosynthesis (CL(18:1(9Z)/16:0/17:0cycw7c/17:0cycw7c)) (PW001585); phospholipid biosynthesis (CL(18:1(9Z)/16:0/17:0cycw7c/18:1(9Z))) (PW001586); phospholipid biosynthesis (CL(18:1(9Z)/16:0/18:1(9Z)/14:0)) (PW001587); phospholipid biosynthesis (CL(18:1(9Z)/16:0/18:1(9Z)/16:0)) (PW001588); phospholipid biosynthesis (CL(18:1(9Z)/16:0/18:1(9Z)/16:1(9Z))) (PW001594); phospholipid biosynthesis (CL(18:1(9Z)/16:0/18:1(9Z)/17:0cycw7c)) (PW001595); phospholipid biosynthesis (CL(18:1(9Z)/16:0/18:1(9Z)/18:1(9Z))) (PW001596); phospholipid biosynthesis (CL(18:1(9Z)/16:0/18:1(9Z)/19:0cycv8c)) (PW001597); phospholipid biosynthesis (CL(18:1(9Z)/16:0/19:0cycv8c/16:0)) (PW001598); phospholipid biosynthesis (CL(18:1(9Z)/16:0/19:0cycv8c/18:1(9Z))) (PW001599); phospholipid biosynthesis (CL(18:1(9Z)/16:0/19:0cycv8c/19:0cycv8c)) (PW001600); phospholipid biosynthesis (CL(18:1(9Z)/16:1(9Z)/14:0/14:0)) (PW001601); phospholipid biosynthesis (CL(18:1(9Z)/16:1(9Z)/14:0/16:1(9Z))) (PW001607); phospholipid biosynthesis (CL(18:1(9Z)/16:1(9Z)/14:0/18:1(9Z))) (PW001608); phospholipid biosynthesis (CL(18:1(9Z)/16:1(9Z)/16:1(9Z)/14:0)) (PW001609); phospholipid biosynthesis (CL(18:1(9Z)/16:1(9Z)/16:1(9Z)/17:0cycw7c)) (PW001610); phospholipid biosynthesis (CL(18:1(9Z)/16:1(9Z)/16:1(9Z)/19:0cycv8c)) (PW001612); phospholipid biosynthesis (CL(18:1(9Z)/16:1(9Z)/17:0cycw7c/16:1(9Z))) (PW001613); phospholipid biosynthesis (CL(18:1(9Z)/16:1(9Z)/17:0cycw7c/17:0cycw7c)) (PW001618); phospholipid biosynthesis (CL(18:1(9Z)/16:1(9Z)/17:0cycw7c/18:1(9Z))) (PW001619); phospholipid biosynthesis (CL(18:1(9Z)/16:1(9Z)/18:1(9Z)/14:0)) (PW001620); phospholipid biosynthesis (CL(18:1(9Z)/16:1(9Z)/18:1(9Z)/16:1(9Z))) (PW001621); phospholipid biosynthesis (CL(18:1(9Z)/16:1(9Z)/18:1(9Z)/18:1(9Z))) (PW001622); phospholipid biosynthesis (CL(18:1(9Z)/16:1(9Z)/18:1(9Z)/19:0cycv8c)) (PW001623); phospholipid biosynthesis (CL(18:1(9Z)/16:1(9Z)/19:0cycv8c/16:1(9Z))) (PW001629); phospholipid biosynthesis (CL(18:1(9Z)/16:1(9Z)/19:0cycv8c/18:1(9Z))) (PW001630); phospholipid biosynthesis (CL(18:1(9Z)/16:1(9Z)/19:0cycv8c/19:0cycv8c)) (PW001632); phospholipid biosynthesis (CL(18:1(9Z)/17:0cycw7c/14:0/18:1(9Z))) (PW001635); phospholipid biosynthesis (CL(18:1(9Z)/17:0cycw7c/17:0cycw7c/18:1(9Z))) (PW001644); phospholipid biosynthesis (CL(18:1(9Z)/17:0cycw7c/18:1(9Z)/14:0)) (PW001646); phospholipid biosynthesis (CL(18:1(9Z)/17:0cycw7c/18:1(9Z)/17:0cycw7c)) (PW001647); phospholipid biosynthesis (CL(18:1(9Z)/18:1(9Z)/14:0/14:0)) (PW001649); phospholipid biosynthesis (CL(18:1(9Z)/18:1(9Z)/14:0/15:0cyclo)) (PW001664); phospholipid biosynthesis (CL(18:1(9Z)/18:1(9Z)/14:0/16:0)) (PW001665); phospholipid biosynthesis (CL(18:1(9Z)/18:1(9Z)/14:0/16:1(9Z))) (PW001666); phospholipid biosynthesis (CL(18:1(9Z)/18:1(9Z)/14:0/17:0cycw7c)) (PW001667); phospholipid biosynthesis (CL(18:1(9Z)/18:1(9Z)/14:0/18:1(9Z))) (PW001668); phospholipid biosynthesis (CL(18:1(9Z)/18:1(9Z)/14:0/19:0cycv8c)) (PW001669); phospholipid biosynthesis (CL(18:1(9Z)/18:1(9Z)/17:0cycw7c/14:0)) (PW001670); phospholipid biosynthesis (CL(18:1(9Z)/18:1(9Z)/17:0cycw7c/16:0)) (PW001672); phospholipid biosynthesis (CL(18:1(9Z)/18:1(9Z)/17:0cycw7c/16:1(9Z))) (PW001673); phospholipid biosynthesis (CL(18:1(9Z)/18:1(9Z)/17:0cycw7c/17:0cycw7c)) (PW001679); phospholipid biosynthesis (CL(18:1(9Z)/18:1(9Z)/17:0cycw7c/18:1(9Z))) (PW001680); phospholipid biosynthesis (CL(18:1(9Z)/18:1(9Z)/17:0cycw7c/19:0cycv8c)) (PW001685); phospholipid biosynthesis (CL(18:1(9Z)/18:1(9Z)/18:1(9Z)/14:0)) (PW001686); phospholipid biosynthesis (CL(18:1(9Z)/18:1(9Z)/18:1(9Z)/17:0cycw7c)) (PW001687); phospholipid biosynthesis (CL(18:1(9Z)/18:1(9Z)/18:1(9Z)/19:0cycv8c)) (PW001026); phospholipid biosynthesis (CL(18:1(9Z)/18:1(9Z)/18:1(9Z)/19:0cycv8c)) 1440195714 (PW001034); phospholipid biosynthesis (CL(18:1(9Z)/18:1(9Z)/18:1(9Z)/19:0cycv8c)) 2 (PW001186); phospholipid biosynthesis (CL(18:1(9Z)/18:1(9Z)/19:0cycv8c/14:0)) (PW001688); phospholipid biosynthesis (CL(18:1(9Z)/18:1(9Z)/19:0cycv8c/15:0cyclo)) (PW001185); phospholipid biosynthesis (CL(18:1(9Z)/18:1(9Z)/19:0cycv8c/16:0)) (PW001194); phospholipid biosynthesis (CL(18:1(9Z)/18:1(9Z)/19:0cycv8c/16:0)) 1442332377 (PW001956); phospholipid biosynthesis (CL(18:1(9Z)/18:1(9Z)/19:0cycv8c/16:1(9Z)) (PW001212); phospholipid biosynthesis (CL(18:1(9Z)/18:1(9Z)/19:0cycv8c/17:0cycw7c)) (PW001210); phospholipid biosynthesis (CL(18:1(9Z)/19:0cycv8c/14:0/14:0)) (PW001211); phospholipid biosynthesis (CL(18:1(9Z)/19:0cycv8c/14:0/18:1(9Z))) (PW001233); phospholipid biosynthesis (CL(18:1(9Z)/19:0cycv8c/14:0/19:0cycv8c)) (PW001234); phospholipid biosynthesis (CL(18:1(9Z)/19:0cycv8c/17:0cycw7c/17:0cycw7c)) (PW001240); phospholipid biosynthesis (CL(18:1(9Z)/19:0cycv8c/17:0cycw7c/18:1(9Z))) (PW001241); phospholipid biosynthesis (CL(18:1(9Z)/19:0cycv8c/18:1(9Z)/14:0)) (PW001244); phospholipid biosynthesis (CL(18:1(9Z)/19:0cycv8c/18:1(9Z)/17:0cycw7c)) (PW001248); phospholipid biosynthesis (CL(18:1(9Z)/19:0cycv8c/19:0cycv8c/14:0)) (PW001249); phospholipid biosynthesis (CL(18:1/18:1/18:1/18:1)) (PW001027); phospholipid biosynthesis (CL(19:0/16:1(9Z)/14:0/14:0)) (PW001983); phospholipid biosynthesis (CL(19:0/16:1(9Z)/16:0/16:0)) (PW001984); phospholipid biosynthesis (CL(19:0/16:1(9Z)/19:0/16:1(9Z))) (PW001985); phospholipid biosynthesis (CL(19:0/18:1(11Z)/14:0/14:0)) (PW001986); phospholipid biosynthesis (CL(19:0/18:1(11Z)/19:0/18:1(11Z))) (PW001987); phospholipid biosynthesis (CL(19:0/18:1(11Z)/19:0/19:0)) (PW001988); phospholipid biosynthesis (CL(19:0cycv8c/10:0(3-OH)/10:0/10:0)) (PW001989); phospholipid biosynthesis (CL(19:0cycv8c/10:0(3-OH)/19:0cycv8c/10:0(3-OH))) (PW001991); phospholipid biosynthesis (CL(19:0cycv8c/12:0(3-OH)/12:0/12:0)) (PW001992); phospholipid biosynthesis (CL(19:0cycv8c/12:0(3-OH)/19:0cycv8c/12:0(3-OH))) (PW001993); phospholipid biosynthesis (CL(19:0cycv8c/15:0cyclo/14:0/15:0cyclo)) (PW001276); phospholipid biosynthesis (CL(19:0cycv8c/15:0cyclo/14:0/19:0cycv8c)) (PW001291); phospholipid biosynthesis (CL(19:0cycv8c/15:0cyclo/17:0cycw7c/17:0cycw7c)) (PW001302); phospholipid biosynthesis (CL(19:0cycv8c/15:0cyclo/19:0cycv8c/14:0)) (PW001309); phospholipid biosynthesis (CL(19:0cycv8c/15:0cyclo/19:0cycv8c/16:0)) (PW001316); phospholipid biosynthesis (CL(19:0cycv8c/16:0/14:0/14:0)) (PW001320); phospholipid biosynthesis (CL(19:0cycv8c/16:0/14:0/16:0)) (PW001321); phospholipid biosynthesis (CL(19:0cycv8c/16:0/16:0/14:0)) (PW001323); phospholipid biosynthesis (CL(19:0cycv8c/16:0/16:0/17:0cycw7c)) (PW001324); phospholipid biosynthesis (CL(19:0cycv8c/16:0/16:1(9Z)/19:0cycv8c)) (PW001326); phospholipid biosynthesis (CL(19:0cycv8c/16:0/17:0cycw7c/16:0)) (PW001331); phospholipid biosynthesis (CL(19:0cycv8c/16:0/17:0cycw7c/19:0cycv8c)) (PW001333); phospholipid biosynthesis (CL(19:0cycv8c/16:0/18:1(9Z)/19:0cycv8c)) (PW001334); phospholipid biosynthesis (CL(19:0cycv8c/16:0/19:0cycv8c/16:1(9Z))) (PW001341); phospholipid biosynthesis (CL(19:0cycv8c/16:0/19:0cycv8c/17:0cycw7c)) (PW001372); phospholipid biosynthesis (CL(19:0cycv8c/16:0/19:0cycv8c/18:1(9Z))) (PW001373); phospholipid biosynthesis (CL(19:0cycv8c/16:1(9Z)/14:0/14:0)) (PW001374); phospholipid biosynthesis (CL(19:0cycv8c/16:1(9Z)/14:0/16:1(9Z))) (PW001375); phospholipid biosynthesis (CL(19:0cycv8c/16:1(9Z)/16:1(9Z)/14:0)) (PW001377); phospholipid biosynthesis (CL(19:0cycv8c/16:1(9Z)/16:1(9Z)/17:0cycw7c)) (PW001383); phospholipid biosynthesis (CL(19:0cycv8c/16:1(9Z)/17:0cycw7c/16:1(9Z))) (PW001384); phospholipid biosynthesis (CL(19:0cycv8c/16:1(9Z)/17:0cycw7c/17:0cycw7c)) (PW001385); phospholipid biosynthesis (CL(19:0cycv8c/16:1(9Z)/17:0cycw7c/19:0cycv8c)) (PW001386); phospholipid biosynthesis (CL(19:0cycv8c/16:1(9Z)/18:1(9Z)/19:0cycv8c)) (PW001387); phospholipid biosynthesis (CL(19:0cycv8c/17:0cycw7c/14:0/14:0)) (PW001397); phospholipid biosynthesis (CL(19:0cycv8c/17:0cycw7c/14:0/17:0cycw7c)) (PW001403); phospholipid biosynthesis (CL(19:0cycv8c/17:0cycw7c/17:0cycw7c/19:0cycv8c)) (PW001406); phospholipid biosynthesis (CL(19:0cycv8c/18:1(9Z)/14:0/18:1(9Z))) (PW001415); phospholipid biosynthesis (CL(19:0cycv8c/18:1(9Z)/17:0cycw7c/17:0cycw7c)) (PW001422); phospholipid biosynthesis (CL(19:0cycv8c/18:1(9Z)/17:0cycw7c/18:1(9Z))) (PW001423); phospholipid biosynthesis (CL(19:0cycv8c/18:1(9Z)/18:1(9Z)/14:0)) (PW001424); phospholipid biosynthesis (CL(19:0cycv8c/18:1(9Z)/18:1(9Z)/17:0cycw7c)) (PW001426); phospholipid biosynthesis (CL(19:0cycv8c/19:0cycv8c/14:0/14:0)) (PW001432); phospholipid biosynthesis (CL(19:0cycv8c/19:0cycv8c/14:0/16:0)) (PW001434); phospholipid biosynthesis (CL(19:0cycv8c/19:0cycv8c/14:0/18:1(9Z))) (PW001438); phospholipid biosynthesis (CL(19:1(9Z)/16:1(9Z)/19:1(9Z)/16:1(9Z))) (PW001995); phospholipid biosynthesis (CL(19:iso/10:0(3-OH)/10:0/10:0)) (PW001996); phospholipid biosynthesis (CL(19:iso/10:0(3-OH)/19:iso/10:0(3-OH))) (PW001997); phospholipid biosynthesis (CL(19:iso/10:0/19:iso/10:0)) (PW001998); phospholipid biosynthesis (CL(19:iso/12:0(3-OH)/12:0/12:0)) (PW001999); phospholipid biosynthesis (CL(19:iso/12:0(3-OH)/19:iso/12:0(3-OH))) (PW002000); phospholipid biosynthesis (CL(19:iso/12:0/19:iso/12:0)) (PW002001); phospholipid biosynthesis (CL(19:iso/14:0(3-OH)/14:0/14:0)) (PW002002); phospholipid biosynthesis (CL(19:iso/14:0(3-OH)/19:iso/14:0(3-OH))) (PW002004); phospholipid biosynthesis (CL(19:iso/14:0/14:0/14:0)) (PW002005); phospholipid biosynthesis (CL(19:iso/14:0/19:iso/14:0)) (PW002006); phospholipid biosynthesis (CL(19:iso/17:0cycw7c/19:0/19:0)) (PW002007); phospholipid biosynthesis (CL(19:iso/19:0cycv8c/19:0/19:0)) (PW002008); phospholipid biosynthesis (CL(19:iso/19:iso/19:iso/19:iso)) (PW002009); phospholipid biosynthesis CL(14:0/15:0cyclo/14:0/17:0cycw7c) (PW001029); phospholipid biosynthesis CL(14:0/16:0/14:0/14:0) (PW001031); phospholipid biosynthesis CL(14:0/16:0/14:0/16:0) (PW001032); phospholipid biosynthesis CL(14:0/16:0/14:0/16:1(9Z)) (PW001871); phospholipid biosynthesis CL(14:0/16:0/14:0/18:1(9Z)) (PW001033); phospholipid biosynthesis CL(14:0/16:0/14:0/19:0cycv8c) (PW001035); phospholipid biosynthesis CL(14:0/16:0/16:1(9Z)/14:0) (PW001036); phospholipid biosynthesis CL(14:0/16:0/18:1(9Z)/14:0) (PW001037); phospholipid biosynthesis CL(14:0/16:0/19:0cycv8c/14:0) (PW001038); phospholipid biosynthesis CL(14:0/16:1(9Z)/14:0/16:1(9Z)) (PW001039); phospholipid biosynthesis CL(14:0/16:1(9Z)/14:0/18:1(9Z)) (PW001040)